GMP biosynthesis via salvage pathway: steps and enzymes across species

Class: Purine metabolism. Curated in 161 organisms.

Members:
- Guanosine-inosine kinase (EC 2.7.1.73), 4 proteins: guanosine + ATP = GMP + ADP + H(+); inosine + ATP = IMP + ADP + H(+)

Sub-pathway: GMP from guanine
Step 1 of 1:
- Xanthine-guanine phosphoribosyltransferase (EC 2.4.2.-, 2.4.2.22), 124 proteins: GMP + diphosphate = guanine + 5-phospho-alpha-D-ribose 1-diphosphate; XMP + diphosphate = xanthine + 5-phospho-alpha-D-ribose 1-diphosphate; IMP + diphosphate = hypoxanthine + 5-phospho-alpha-D-ribose 1-diphosphate
- Hypoxanthine-guanine phosphoribosyltransferase (EC 2.4.2.8), 31 proteins: IMP + diphosphate = hypoxanthine + 5-phospho-alpha-D-ribose 1-diphosphate; GMP + diphosphate = guanine + 5-phospho-alpha-D-ribose 1-diphosphate
- Hypoxanthine-guanine-xanthine phosphoribosyltransferase (EC 2.4.2.22, 2.4.2.8), 4 proteins: IMP + diphosphate = hypoxanthine + 5-phospho-alpha-D-ribose 1-diphosphate; GMP + diphosphate = guanine + 5-phospho-alpha-D-ribose 1-diphosphate; XMP + diphosphate = xanthine + 5-phospho-alpha-D-ribose 1-diphosphate
- Xanthine-guanine phosphoribosyltransferase 1 (EC 2.4.2.-, 2.4.2.22), 1 protein: GMP + diphosphate = guanine + 5-phospho-alpha-D-ribose 1-diphosphate; XMP + diphosphate = xanthine + 5-phospho-alpha-D-ribose 1-diphosphate; IMP + diphosphate = hypoxanthine + 5-phospho-alpha-D-ribose 1-diphosphate
- Xanthine-guanine phosphoribosyltransferase 2 (EC 2.4.2.-, 2.4.2.22), 1 protein: GMP + diphosphate = guanine + 5-phospho-alpha-D-ribose 1-diphosphate; XMP + diphosphate = xanthine + 5-phospho-alpha-D-ribose 1-diphosphate; IMP + diphosphate = hypoxanthine + 5-phospho-alpha-D-ribose 1-diphosphate
